Organism: Homo sapiens

Regulation collected from pathway and interaction resources:
1. PRKACA (cAMP-dependent protein kinase catalytic subunit alpha) inhibits [this gene product] [HPRD, PhosphoPoint, PhosphoSite, SIGNOR, iPTMnet, phosphoELM; PMID 11443111, 22564151, 34315806]
2. Signalling regulators without a cited paper, each acts on [this gene product]: PRKX, PRKY [HPRD, PhosphoSite, phosphoELM]
3. DNMT1 (DNA (cytosine-5)-methyltransferase 1) induces transcription of [this gene product] [ExTRI, TRRUST, DoRothEA confidence D; PMID 24475290]
4. HDAC1 (Histone deacetylase 1) represses transcription of [this gene product] [TRRUST; PMID 24475290]
5. Phosphorylation at Ser162 by PRKACA [KEA; PMID 11443111]
6. Phosphorylation at Ser168 by PRKACA [PhosphoSite]
7. Binding partners, no direction known: GNAI1 [HPRD, SPIKE; PMID 9207071, 16189514]; GNAI3 [HINT, HPRD; PMID 18434541, 8774883, 11443111]; GNAZ [HPRD, SPIKE; PMID 8774883, 16189514]

Intercellular roles and location: intracellular, receptor

Target: RGS10
Identifier: O43665
Protein name: Regulator of G protein signaling 10